An enzyme

Reaction:
- fumagillol + NADP+ = 5-dehydrofumagillol + NADPH + H+

Reactions in KEGG:
- Fumagillol + NADP+ <=> 5-Dehydrofumagillol + NADPH + H+ (R13106)

Substrates:
- fumagillol; NADP+

Products:
- 5-dehydrofumagillol; NADPH; H+

Pathways:
- Biosynthesis of various antibiotics (map00998)
- Metabolic pathways (map01100)
- Biosynthesis of secondary metabolites (map01110)

Name of this enzyme: 5-dehydrofumagillol 5-reductase
EC 1.1.1.437
Class: Oxidoreductases > Acting on the CH-OH group of donors > With NAD+ or NADP+ as acceptor
Systematic name: fumagillol:NADP+ 5-oxidoreductase
Also called: af490 (gene name); Fma-KR

Comment:
- The enzyme, characterized from the mold Aspergillus fumigatus, participates in the biosynthesis of the meroterpenoid fumagillin. It is a partial polyketide synthase (PKS) consisting of only a dehydratase (DH) and a ketoreductase (KR) domain.

Orthologs:
- 5-dehydrofumagillol 5-reductase (AF490, K22572)

History:
- EC 1.1.1.437 created 2022

References:
- Lin HC et al. Generation of complexity in fungal terpene biosynthesis: discovery of a multifunctional cytochrome P450 in the fumagillin pathway. J Am Chem Soc 136:4426-36 (2014) PMID:24568283
